Omeprazole sodium (USAN)
KEGG drug D01207
Also called: Losec sodium (TN)

Properties
- Formula: C17H18N3O3S. Na
- Exact mass: 367.0967
- Mol weight: 367.40

Efficacy
- Antisecretory (gastric acid), Proton pump inhibitor

Targets
- ATP4

Pathways of the targets
- Collecting duct acid secretion (hsa04966)
- Gastric acid secretion (hsa04971)

Metabolism
- Enzyme: CYP2C19; CYP3A4

Class
- Gastrointestinal agent
- DG01975  Agents for peptic ulcer
- DG01646  Proton pump inhibitor (PPI)
- Metabolizing enzyme substrate
- DG01639  CYP2C19 substrate
- DG01633  CYP3A/CYP3A4 substrate
- DG02913  CYP3A4 substrate

Classification
- Anatomical Therapeutic Chemical (ATC) classification > A ALIMENTARY TRACT AND METABOLISM > A02 DRUGS FOR ACID RELATED DISORDERS > A02B DRUGS FOR PEPTIC ULCER AND GASTRO-OESOPHAGEAL REFLUX DISEASE (GORD) > A02BC Proton pump inhibitors > A02BC01 Omeprazole
- Drug groups > Gastrointestinal agent > DG01975  Agents for peptic ulcer > DG01646  Proton pump inhibitor (PPI) > DG00020  Omeprazole
- Drug groups > Metabolizing enzyme substrate > DG01639  CYP2C19 substrate > DG00020  Omeprazole
- Drug groups > Metabolizing enzyme substrate > DG01633  CYP3A/CYP3A4 substrate > DG02913  CYP3A4 substrate > DG00020  Omeprazole
- Target-based classification of drugs > Enzymes > Hydrolases (EC3) > ATPase > ATP4
- Drug metabolizing enzymes and transporters [br08309.html] > Drug metabolizing enzymes

Comment
- Benzimidazole derivative
- ATC code: A02BC01
- Chemical structure group: DG00020
- Product (DG00020): D00455<JP/US> D05261<JP> D05259<US>

Cross-references
- CAS: 95510-70-6
- PubChem: 7848270
- LigandBox: D01207
